TSC3 (SGD:S000007521)
GO-CAM causal activity model. Organism: Saccharomyces cerevisiae S288C.

Annotated activities:
- TSC3 has enzyme activator activity; input LCB1; input LCB2 [PMID 10713067]
- TSC3 has enzyme activator activity [PMID 10713067]
- TSC3 acts in positive regulation of sphingolipid biosynthetic process [PMID 23286903]
- TSC3 acts in sphingolipid biosynthetic process [PMID 10713067]
Other statements:
- TSC3 (located in endoplasmic reticulum) [PMID 26928762]
- TSC3 (part of serine palmitoyltransferase complex) [PMID 20182505]